CK1 delta
Rattus norvegicus, Phospho.ELM

Substrates and sites (1):
- Gja1 (gap junction protein, alpha 1): S325 AEQNRMGQAGSTISNSHAQPF; S328 NRMGQAGSTISNSHAQPFDFP; S330 MGQAGSTISNSHAQPFDFPDD; PMID 12270943
